Organism: Homo sapiens
Source: DisGeNet, disease

Members (11):
1. CAVIN2, ECE1, EDN3, EDNRB, GDNF, NRG1, NRTN, RET, SEMA3C, SEMA3D, UTP25

Category: Congenital Intestinal Aganglionosis